# MED13L
Type: protein
Organism: Homo sapiens
Identifier: Q71F56
Protein name: Mediator of RNA polymerase II transcription subunit 13-like

Curated causal relations that act on it:
1. FBXW7 (F-box/WD repeat-containing protein 7) destabilizes MED13L by ubiquitination; acting in SCF-FBW7.
  Evidence (PMID 23322298; Homo sapiens, HEK-293 cell): The SCF-Fbw7 ubiquitin ligase degrades MED13 and MED13L and regulates CDK8 module association with Mediator. We show that Fbw7, a tumor suppressor and ubiquitin ligase, binds to CDK8-Mediator and targets MED13/13L for degradation. MED13/13L physically link the CDK8 module to Mediator, and Fbw7 loss increases CDK8 module-Mediator association.
2. SCF-FBW7 (complex: SKP1, CUL1, FBXW7) destabilizes MED13L by ubiquitination.
  Evidence (PMID 23322298; Homo sapiens, HEK-293 cell): The SCF-Fbw7 ubiquitin ligase degrades MED13 and MED13L and regulates CDK8 module association with Mediator. We show that Fbw7, a tumor suppressor and ubiquitin ligase, binds to CDK8-Mediator and targets MED13/13L for degradation. MED13/13L physically link the CDK8 module to Mediator, and Fbw7 loss increases CDK8 module-Mediator association.